a semiplastoquinone (cpd44507) in ModelSEED biochemistry

formula C53H80O2, charge -1, mass 750.222; SMILES CC(C)=CCC/C(C)=C/CC/C(C)=C/CC/C(C)=C/CC/C(C)=C/CC/C(C)=C/CC/C(C)=C/CC/C(C)=C/CC/C(C)=C/Cc1cc(=O)c(C)c(C)[c-]1[O]; InChIKey MMYPJOSCGGGUHI-IQSNHBBHSA-N

MetaCyc Semiplastoquinones

Formed in:
- Plastoquinol-9 [inside] + Oxidized-Plastocyanins [outside] <=> H+ [inside] + H+ [outside] + Plastocyanin-Reduced [outside] + a semiplastoquinone [inside] (rxn59371)
Consumed in:
- 2 H+ [inside] + Oxidized-Plastocyanins [outside] + a semiplastoquinone [outside] <=> 2 H+ [outside] + Plastoquinone A [outside] + Plastocyanin-Reduced [outside] (rxn59361)